Organism: Chloroflexus aurantiacus (strain ATCC 29366 / DSM 635 / J-10-fl)

Sub-pathway: CoA from (R)-pantothenate
Step 4 of 5: Phosphopantetheine adenylyltransferase, gene coaD (Caur_2402), UniProt A9WH99, EC 2.7.7.3
  (R)-4'-phosphopantetheine + ATP + H(+) = 3'-dephospho-CoA + diphosphate [RHEA:19801]
  Cofactors: Mg(2+)
  Location: Cytoplasm
  Evidence for the pathway: by sequence model

Pathway: coenzyme A biosynthesis (cofactor biosynthesis) in Chloroflexus aurantiacus (strain ATCC 29366 / DSM 635 / J-10-fl).
